SBML model, repository sybila/biodivine-boolean-models: source (part 1 of 2)

Organism: Homo sapiens


Species
- ACE2:AGTR1_complex: symbol csa4; levels 0-1
- ACE2-Spike complex_complex: symbol csa5; levels 0-1
- MAS1:AGTR1_complex: symbol csa9; levels 0-1
- angiotensin I_simple_molecule: symbol sa21; levels 0-1; CHEBI:2718
- angiotensin 1-9_simple_molecule: symbol sa22; levels 0-1; CHEBI:80128
- angiotensin II_simple_molecule_cell: symbol sa23; levels 0-1; CHEBI:48432
- angiotensin 1-7_simple_molecule_cell: symbol sa24; levels 0-1; CHEBI:55438
- AGTR2_cell_active: symbol sa25; levels 0-1; hgnc HGNC:338
- AGTR1_cell: symbol sa26; levels 0-1; fixed; hgnc HGNC:336
- MAS1_cell_active: symbol sa27; levels 0-1; hgnc HGNC:6899
- ACE_cell: symbol sa28; levels 0-1; hgnc HGNC:2707
- ACE2_cell: symbol sa30; levels 0-1; hgnc HGNC:13557
- angiotensin 1-5_simple_molecule: symbol sa32; levels 0-1; CHEBI:80129
- AGT: symbol sa34; levels 0-1; hgnc HGNC:333
- Calcitriol_simple_molecule: symbol sa37; levels 0-1; fixed; CHEBI:17823
- S: symbol sa38; levels 0-1; fixed; UniProt P0DTC2 S; UniProt P59594 S
- MME_cell: symbol sa39; levels 0-1; fixed; hgnc HGNC:7154
- TMPRSS2: symbol sa40; levels 0-1; hgnc HGNC:11876
- ADAM17: symbol sa43; levels 0-1; fixed; hgnc HGNC:195
- sex, male_phenotype: symbol sa44; levels 0-1; fixed
- Camostat mesilate_drug: symbol sa45; levels 0-1; fixed; CHEBI:135632
- PRCP: symbol sa47; levels 0-1; fixed; hgnc HGNC:9344
- THOP1: symbol sa48; levels 0-1; fixed; hgnc HGNC:11793
- alamandine_simple_molecule: symbol sa49; levels 0-1; PubChem 44192273
- MRGPRD_cell_active: symbol sa50; levels 0-1; hgnc HGNC:29626
- angiotensin A_simple_molecule: symbol sa51; levels 0-1; KEGG C20970; PubChem 91691124
- aging_phenotype: symbol sa54; levels 0-1; fixed; GO:0007568
- vasoconstriction_phenotype: symbol sa56; levels 0-1
- inflammatory response_phenotype: symbol sa61; levels 0-1; GO:0006954
- angiotensin III_simple_molecule: symbol sa62; levels 0-1; CHEBI:89666
- angiotensin IV_simple_molecule: symbol sa63; levels 0-1; CHEBI:80127
- ENPEP_cell_active: symbol sa64; levels 0-1; hgnc HGNC:3355
- ANPEP : symbol sa65; levels 0-1; fixed; hgnc HGNC:500
- Lisinopril_drug: symbol sa66; levels 0-1; fixed; CHEBI:43755
- Losartan_drug: symbol sa69; levels 0-1; fixed; CHEBI:6541
- CGP42112A_drug: symbol sa70; levels 0-1; fixed; CHEBI:147302
- REN: symbol sa71; levels 0-1; hgnc HGNC:9958
- ACE2, soluble: symbol sa73; levels 0-1; hgnc ACE2
- MAS1_cell: symbol sa77; levels 0-1; hgnc HGNC:6899
- AGTR2_cell: symbol sa79; levels 0-1; fixed; hgnc HGNC:338
- MRGPRD_cell: symbol sa94; levels 0-1; fixed; hgnc HGNC:29626
- angiotensin II_simple_molecule_human host: symbol sa95; levels 0-1; CHEBI:48432
- angiotensin 1-7_simple_molecule_human host: symbol sa96; levels 0-1; CHEBI:55438
- ACE2_cell_active: symbol sa98; levels 0-1; hgnc HGNC:13557
- ACE_cell_active: symbol sa100; levels 0-1; hgnc HGNC:2707
- AGTR1_cell_active: symbol sa102; levels 0-1; hgnc HGNC:336
- PREP: symbol sa120; levels 0-1; fixed; hgnc HGNC:9358
- angiotensin 1-12_simple_molecule: symbol sa121; levels 0-1; fixed
- CMA1: symbol sa122; levels 0-1; fixed; hgnc HGNC:2097
- androgen_simple_molecule: symbol sa132; levels 0-1; fixed; CHEBI:50113
- ethynylestradiol_simple_molecule: symbol sa134; levels 0-1; fixed; CHEBI:4903
- CTSD: symbol sa136; levels 0-1; fixed; hgnc HGNC:2529
- CTSG: symbol sa137; levels 0-1; fixed; hgnc HGNC:2532
- angiotensin 1-4_simple_molecule: symbol sa138; levels 0-1
- KLK1: symbol sa144; levels 0-1; fixed; hgnc HGNC:6357
- LNPEP_cell: symbol sa152; levels 0-1; fixed; hgnc HGNC:6656
- LNPEP_cell_active: symbol sa156; levels 0-1; hgnc HGNC:6656
- oxidative stress_phenotype: symbol sa157; levels 0-1; GO:0006979
- AR234960_drug: symbol sa159; levels 0-1; fixed; PubChem 146025955
- angiotensin 3-7_simple_molecule: symbol sa160; levels 0-1
- QGC001_drug: symbol sa161; levels 0-1; fixed
- ENPEP_cell: symbol sa162; levels 0-1; fixed; hgnc HGNC:3355
- SARS-CoV-2 infection_phenotype: symbol sa165; levels 0-1; fixed
- viral replication cycle_phenotype: symbol sa166; levels 0-1
- ACE2_gene: symbol sa168; levels 0-1; fixed; hgnc HGNC:13557
- estradiol_simple_molecule: symbol sa169; levels 0-1; fixed; CHEBI:16469
- fibrosis_phenotype: symbol sa171; levels 0-1
- thrombosis_phenotype: symbol sa172; levels 0-1
- neurodegeneration_phenotype: symbol sa190; levels 0-1
- ABO blood group system_phenotype: symbol sa192; levels 0-1; fixed
- MME_cell_active: symbol sa194; levels 0-1
- aldosterone_simple_molecule: symbol sa195; levels 0-1; CHEBI:27584
- cognition_phenotype: symbol sa197; levels 0-1
- hypertension_phenotype: symbol sa202; levels 0-1; fixed
-  Diabetes mellitus, type II_phenotype: symbol sa203; levels 0-1; fixed
- pulmonary edema_phenotype: symbol sa208; levels 0-1
- platelet aggregation_phenotype: symbol sa209; levels 0-1; GO:0070527

Logical rules
- ACE2:AGTR1_complex: level 1 if sa26 = 1 and sa30 = 1 and sa23 = 0; otherwise 0
   inputs: AGTR1_cell (activates), ACE2_cell (activates), angiotensin II_simple_molecule_cell (inhibits)
   PMID 25225202
   Because AT1R seems to be essential for Ang-II–mediated ACE2 internalization, we also tested whether ACE2 and AT1R physically interact. Coimmunoprecipitation experiments confirmed this dimerization in control conditions (Figure 5B, second lane). However, Ang-II treatment decreased this interaction in a time-dependent manner [...]. PMID:25225202
- ACE2-Spike complex_complex: level 1 if sa30 = 1 and sa38 = 1 or sa38 = 1 and sa40 = 1 and sa45 = 0; otherwise 0
   inputs: ACE2_cell (activates), S (activates), Camostat mesilate_drug (inhibits), TMPRSS2 (activates)
   PMID 32275855, PMID 32142651
   Recently, ACE2 was reported as an entry receptor for SARS-CoV-2. In this study, we present the crystal structure of the C-terminal domain of SARS-CoV-2 (SARS-CoV-2-CTD) spike (S) protein in complex with human ACE2 (hACE2), which reveals a hACE2-binding mode similar overall to that observed for SARS-CoV. PMID:32275855 SARS-CoV-2 can use TMPRSS2 for S protein priming and camostat mesylate, an inhibitor of TMPRSS2, blocks SARS-CoV-2 infection of lung cells. PMID:32142651
- MAS1:AGTR1_complex: level 1 if sa102 = 1 and sa77 = 1; otherwise 0
   inputs: AGTR1_cell_active (activates), MAS1_cell (activates)
   PMID 15809376
   The G-protein-coupled receptor Mas, encoded by the Mas proto-oncogene, has been identified as an endogenous receptor for the heptapeptide angiotensin-(1-7); however, the receptor is also suggested to be involved in actions of angiotensin II. The study tested whether this could be mediated indirectly through an interaction with the angiotensin II type 1 receptor, AT1. In transfected mammalian cells, Mas was not activated by angiotensin II; however, AT1 receptor-mediated, angiotensin II-induced production of inositol phosphates and mobilization of intracellular Ca2+ was diminished by 50% after c
- angiotensin I_simple_molecule: level 1 if sa34 = 1 and sa71 = 1 or sa121 = 1 and sa28 = 1 or (sa136 = 1 or sa137 = 1) and sa34 = 1; otherwise 0
   inputs: AGT (activates), REN (activates), angiotensin 1-12_simple_molecule (activates), ACE_cell (activates), CTSD (activates), CTSG (activates)
   PMID 10585461, PMID 22490446, PMID 6172448
   Role_of_spike_ACE2_interaction_in_pulmonary_blood_pressure_regulation_v3.xml) Renin provides only one known function, to cleave the 10-amino acid precursor peptide angiotensin I (Ang-I),1 from the N terminus of mature angiotensinogen (AGT). PMID:10585461 The study characterized Ang-(1-12) metabolism in the serum and kidney of the mRen2.Lewis rat, a model of high circulating renin and ACE expression. Ang-(1-12) processing to serum did not reveal the participation of renin; however, serum ACE readily converted Ang-(1-12) to Ang I with subsequent metabolism to Ang II. Ang I and Ang II forming act
- angiotensin 1-9_simple_molecule: level 1 if sa21 = 1 and sa30 = 1; otherwise 0
   inputs: angiotensin I_simple_molecule (activates), ACE2_cell (activates)
   PMID 10969042
   Recombinant ACE2 hydrolyzes the carboxy terminal leucine from angiotensin I to generate angiotensin 1-9, which is converted to smaller angiotensin peptides by ACE in vitro and by cardiomyocytes in culture. PMID:10969042
- angiotensin II_simple_molecule_cell: level 1 if sa21 = 1 and sa28 = 1 or sa38 = 1 or sa121 = 1 and sa122 = 1 or sa21 = 1 and sa122 = 1 or sa21 = 1 and sa144 = 1; otherwise 0
   inputs: angiotensin I_simple_molecule (activates), ACE_cell (activates), S (activates), angiotensin 1-12_simple_molecule (activates), CMA1 (activates), KLK1 (activates)
   PMID 10969042, PMID 16007097, PMID 19375596, PMID 22180785, PMID 2266130, PMID 6555043
   ACE2 and ACE catalytic activity has been analyzed in CHO cells expressing human ACE2. ACE converted the decapeptide Ang I to Ang II. ACE2, in contrast, converted Ang I to the nonapeptide Ang1-9. PMID:10969042 ACE2 functions as a carboxypeptidase, cleaving a single residue from angiotensin I (AngI), generating Ang1-9, and a single residue from angiotensin II (AngII) to generate Ang1-7. The ACE2 homologue ACE, by contrast, cleaves the decapeptide AngI into the octapeptide AngII. Thus, ACE2 counterbalances the function of ACE and negatively regulates AngII production. To test whether Spike-Fc inj
- angiotensin 1-7_simple_molecule_cell: level 1 if (sa100 = 1 or sa39 = 1) and sa22 = 1 or (sa30 = 1 or sa47 = 1) and sa23 = 1 or sa21 = 1 and sa39 = 1 or sa121 = 1 and sa39 = 1 or sa21 = 1 and sa48 = 1 or sa21 = 1 and sa120 = 1; otherwise 0
   inputs: angiotensin 1-9_simple_molecule (activates), ACE_cell_active (activates), MME_cell (activates), angiotensin II_simple_molecule_cell (activates), ACE2_cell (activates), PRCP (activates), angiotensin I_simple_molecule (activates), angiotensin 1-12_simple_molecule (activates), THOP1 (activates), PREP (activates)
   PMID 15283675, PMID 23392115, PMID 15283675, PMID 22490446, PMID 24041943, PMID 1310484
   Ang (1–7) can be generated by the action of ACE2 on Ang II or by the metabolism of Ang (1–9) by ACE and NEP (MME) in CHO cells transfected with human ACE and MME. Ang (1–9) was a better substrate for NEP than ACE. PMID:15283675 The main role of ACE2 is the degradation of Ang II resulting in the formation of angiotensin 1-7 (Ang 1-7) which opposes the actions of Ang II. PMID:22536270 ACE2 metabolizes ANG II to Ang 1-7 in the kidney at neutral and basic pH, while prolylcarboxypeptidase catalyzes the same reaction at acidic pH. PMID:23392115 Ang I can be cleaved by NEP (MME) to Ang (1–7) in CHO c
- AGTR2_cell_active: level 1 if sa79 = 1 and sa70 = 1 or (sa23 = 1 or sa51 = 1) and sa79 = 1 or sa79 = 1 and sa24 = 1 or sa79 = 1 and sa22 = 1; otherwise 0
   inputs: AGTR2_cell (activates), CGP42112A_drug (activates), angiotensin II_simple_molecule_cell (activates), angiotensin A_simple_molecule (activates), angiotensin 1-7_simple_molecule_cell (activates), angiotensin 1-9_simple_molecule (activates)
   PMID 25014541, PMID 17630322, PMID 17138938, PMID 15767466, PMID 30048754
   Although treatment with AGTR1 antagonist (losartan) or AGTR2 agonist (CGP42112A) inhibits tumor progression in several cancer cells, their combined treatment has not been reported. PMID:25014541 Angiotensin II (ANGII) signaling, mediated via angiotensin II receptor type 1 (AGTR1) or type 2 (AGTR2), controls tissue remodeling in fibrosis, but the relevance of AGTR2 remains elusive. PMID:17630322 Chronic activation of the myocardial renin angiotensin system (RAS) elevates the local level of angiotensin II (Ang II) thereby inducing pathological cardiac hypertrophy, which contributes to heart fail
- MAS1_cell_active: level 1 if sa77 = 1 and sa32 = 1 or sa77 = 1 and sa159 = 1 or sa77 = 1 and sa24 = 1; otherwise 0
   inputs: MAS1_cell (activates), angiotensin 1-5_simple_molecule (activates), AR234960_drug (activates), angiotensin 1-7_simple_molecule_cell (activates)
   PMID 27660028, PMID 29287092, PMID 27217404
   Angiotensin-(1-5) [Ang-(1-5)], which is a metabolite of Angiotensin-(1-7) [Ang-(1-7)] catalyzed by angiotensin-converting enzyme (ACE), is a pentapeptide of the renin-angiotensin system (RAS). It has been reported that Ang-(1-7) and Ang-(1-9) stimulate the secretion of atrial natriuretic peptide (ANP) via Mas receptor (Mas R) and Ang II type 2 receptor (AT2R), respectively. The effect of Ang-(1-5) on ANP secretion was investigated using isolated perfused beating rat atria. Ang-(1-5) stimulated high pacing frequency-induced ANP secretion in a dose-dependent manner. Ang-(1-5)-induced ANP secreti
- ACE_cell: level 1 if sa169 = 1 and sa37 = 0; otherwise 0
   inputs: Calcitriol_simple_molecule (inhibits), estradiol_simple_molecule (activates)
   PMID 26562171, PMID 28944831
   Addition of estradiol (E2) to HUVEC cells induces a concentration-dependent increase of ACE1 and ACE2 mRNA expression and ACE1, but not ACE2, protein levels. ACE1 and ACE2 enzymatic activities are also induced with E2. These effects were mediated through estrogen receptor alpha activation, since ER antagonists ICI 182780 and MPP completely abolishes the effect of E2. PMID:26562171 Calcitriol inhibits ACE and AT1R expression, and induces ACE2 expression in LPS-treated rat PMVECs. PMID:28944831
- ACE2_cell: level 1 if (sa169 = 1 or sa37 = 1) and sa168 = 1 and sa38 = 0 or sa165 = 0 or sa168 = 1 and sa54 = 1 or sa168 = 1 and sa202 = 0 and sa203 = 0; otherwise 0
   inputs: ACE2_gene (activates), estradiol_simple_molecule (activates), S (inhibits), Calcitriol_simple_molecule (activates), SARS-CoV-2 infection_phenotype (inhibits), aging_phenotype (activates), hypertension_phenotype (inhibits),  Diabetes mellitus, type II_phenotype (inhibits)
   PMID 32432918, PMID 19864379, PMID 26562171, PMID 28944831, PMID 32408336, PMID 32432657
   Human bronchial epithelial cells treated with 17-beta-estradiol (E2), expressed lower levels of ACE2 mRNA compared with the vehicle-treated controls. The levels of TMPRSS2 mRNA were not affected by E2 treatment. PMID:32432918 Addition of estradiol (E2) to HUVEC cells induces a concentration-dependent increase of ACE1 and ACE2 mRNA expression and ACE1, but not ACE2, protein levels. ACE1 and ACE2 enzymatic activities are also induced with E2. These effects were mediated through estrogen receptor alpha activation, since ER antagonists ICI 182780 and MPP completely abolishes the effect of E2. PMID
- angiotensin 1-5_simple_molecule: level 1 if sa24 = 1 and sa100 = 1; otherwise 0
   inputs: angiotensin 1-7_simple_molecule_cell (activates), ACE_cell_active (activates)
   PMID 10969042
   Incubation of Ang1-9 with ACE in vitro generated Ang1-7 and Ang1-5, apparently by sequential cleavage of C-terminal dipeptides. PMID:10969042
- AGT: level 1 if sa134 = 1; otherwise 0
   inputs: ethynylestradiol_simple_molecule (activates)
   PMID 8351287
   The effects of ethynylestradiol (EE) on liver AOG mRNA and plasma AOG has been tested in intact male and ovariectomized female rats, as well as in hypophysectomized male rats. EE stimulated both variables to a comparable extent and in a dose-dependent manner. However, its effect on plasma AOG was significantly higher in female than in male rats. PMID:8351287
- TMPRSS2: level 1 if sa132 = 1; otherwise 0
   inputs: androgen_simple_molecule (activates)
   PMID 10485450
   The expression level of TMPRSS2 increased 6-fold in androgen stimulated LNCaP cells. PMID:10485450
- alamandine_simple_molecule: level 1 if sa24 = 1 or sa51 = 1 and sa30 = 1; otherwise 0
   inputs: angiotensin 1-7_simple_molecule_cell (activates), angiotensin A_simple_molecule (activates), ACE2_cell (activates)
   PMID 23446738, PMID 23446738
   Ang-(1–7) can be processed to alamandine in the isolated rat heart. PMID:23446738 Using mass spectrometry the authors identified alamandine as a product of the catalytic hydrolysis of the octapeptide Ala1-AngII (angiotensin A) by human ACE2. They demonstrate that alamandine can be formed in the rat heart after Ang-(1–7) perfusion with the use of selected reaction monitoring-mass spectrometry. This indicates that the cardiac tissue contains all necessary components to promote the decarboxylation of the Ang-(1–7) N-terminal aspartate amino acid residue. The sequence of alamandine is very similar
- MRGPRD_cell_active: level 1 if sa94 = 1 and sa49 = 1 or sa94 = 1 and sa24 = 1; otherwise 0
   inputs: MRGPRD_cell (activates), alamandine_simple_molecule (activates), angiotensin 1-7_simple_molecule_cell (activates)
   PMID 23446738, PMID 27217404
   To further address the role of MrgD in the alamandine effects, binding and functional studies in human MrgD-transfected cells were performed. Fluorescent-labeled alamandine specifically binds to MrgD-stably CHO cells transfected with human proteins. PMID:23446738 Angiotensin (Ang)-(1-7) has cardiovascular protective effects and is the opponent of the often detrimental Ang II within the renin-angiotensin system. The study aimed to identify a second messenger stimulated by Ang-(1-7) allowing confirmation as well as discovery of the heptapeptide's receptors. Ang-(1-7) elevates cAMP concentration
- angiotensin A_simple_molecule: level 1 if sa23 = 1; otherwise 0
   inputs: angiotensin II_simple_molecule_cell (activates)
   PMID 17138938
   Chromatographic purification and structural analysis by matrix-assisted laser desorption/ionisation time-of-flight/time-of-flight (MALDI-TOF/TOF) revealed an angiotensin octapeptide with the sequence Ala-Arg-Val-Tyr-Ile-His-Pro-Phe, which differs from Ang II in Ala1 instead of Asp1. Des[Asp1]-[Ala1]-Ang II, in the following named Angiotensin A (Ang A), is most likely generated enzymatically. In the presence of mononuclear leukocytes, Ang II is converted to Ang A by decarboxylation of Asp1. PMID:17138938